# Demecarium bromide (USP/INN)
KEGG drug D00667
Also called: Humorsol (TN)

[Properties]
* Formula: C32H52N4O4. 2Br
* Exact mass: 714.2355
* Mol weight: 716.5877

[Efficacy]
* Antiglaucoma, Miotic, Acetylcholinesterase inhibitor

[Targets]
* ACHE

[Pathways of the targets]
* Cholinergic synapse (hsa04725)

[Interactions]
* Drug interaction

[Class]
* Neuropsychiatric agent
* DG01595  Cholinesterase inhibitor
* DG01593  Acetylcholinesterase inhibitor
* Ophthalmic agent
* DG03201  Intraocular pressure lowering agent

[Classification]
* Anatomical Therapeutic Chemical (ATC) classification > S SENSORY ORGANS > S01 OPHTHALMOLOGICALS > S01E ANTIGLAUCOMA PREPARATIONS AND MIOTICS > S01EB Parasympathomimetics > S01EB04 Demecarium
* Drug groups > Neuropsychiatric agent > DG01595  Cholinesterase inhibitor > DG01593  Acetylcholinesterase inhibitor
* Drug groups > Ophthalmic agent > DG03201  Intraocular pressure lowering agent
* Target-based classification of drugs > Enzymes > Hydrolases (EC3) > Carboxylic-ester hydrolases > ACHE

[Comment]
* ATC code: S01EB04

[Cross-references]
* CAS: 56-94-0
* PubChem: 7847733
* ChEBI: 4391
* LigandBox: D00667
* NIKKAJI: J231.261A
